Pathway figure: HIV-1 Nef Induces CCL5 production in astrocytes through p38-MAPK and PI3K/Akt pathway and utilizes NF-kB, CEBP and AP-1 transcription factors
Paper: HIV-1 Nef Induces CCL5 production in astrocytes through p38-MAPK and PI3K/Akt pathway and utilizes NF-kB, CEBP and AP-1 transcription factors. Xun Liu, et al. Sci Rep. 2014;4:4450. PMC3963078, Figure 7
Automatic matches of the figure's words to Homo sapiens gene names (unchecked): AKT1, AKT3, AKT2, EBP

Caption: HIV-1 Nef activates PI3K-Akt and p38 MAPK pathways utilizing different subunits indicated in green (the involvement of a specific isoform is shown in brighter color and the absence is shown in pale color). These signaling molecules differentially regulate the induction of CCL5 by activating various downstream transcription factors, including NF-κB, C/EBPα, C/EBPγ and AP-1.
